Pathway figure: Metabolic pathway of folate synthesis in bacteria, highlighting the target enzymes of inhibitors DHPS (dihydropteroate synthase), DHFS (dihydrofolate synthase), and DHFR (dihydrofolate reductase)
Paper: Combating Antimicrobial Resistance: Innovative Strategies Using Peptides, Nanotechnology, Phages, Quorum Sensing Interference, and CRISPR-Cas Systems. Ana Cristina Jacobowski, et al. Pharmaceuticals (Basel). 2025 Aug;18(8). PMC12389514, F2

Caption: Metabolic pathway of folate synthesis in bacteria, highlighting the target enzymes of inhibitors DHPS (dihydropteroate synthase), DHFS (dihydrofolate synthase), and DHFR (dihydrofolate reductase). Adapted by Pradhan and Sinha [59]. Created in BioRender. Souto, E. (2025) https://BioRender.com/a81d0mj (accessed on 19 July 2025)
